Pathway figure: Melanocortin‐4 receptor complexity in energy homeostasis,obesity and drug development strategies
Paper: Melanocortin‐4 receptor complexity in energy homeostasis,obesity and drug development strategies. Munazza Tamkeen Fatima, et al. Diabetes Obes Metab. 2022 Apr;24(4):583-598. PMC9302617, F1

Caption: G‐protein signalling pathway. Schematic showing the canonical stimulatory G‐protein (Gs) pathway for melanocortin 4‐receptor (MC4R) signalling and gene expression. Binding of α‐melanocyte‐stimulating hormone (MSH) to the MC4R causes the activation of the G‐protein, with αßγ‐subunits dissociating into α‐/ßγ‐subunits. The dissociated Gαs causes the activation of adenylyl cyclase (AC), leading to the conversion of ATP to cyclic adenosine monophosphate (cAMP). cAMP activates inactive protein kinase A (PKA) which is translocated into the nucleus, activating the transcription factor cAMP response element binding protein (CREB) via phosphorylation of CREB, which regulates transcription. GTP, guanosine triphosphate
